The Freeze Tolerance System in Aquatic Ectothermic Vertebrates (FTS-AEV) Family. (TC 1.D.207)
============================================================

Transporter Classification Database family. Class 1: Channels/Pores; subclass 1.D: Non-Ribosomally Synthesized Channels.

The Freeze Tolerance System in Aquatic Ectothermic Vertebrates (FTS-AEV) Family Freeze tolerance, the ability of an organism to survive internal ice formation, is a survival strategy employed by some ectotherms living in cold environments. The Amur sleeper (Perccottus glenii), the only known freeze-tolerant fish species, can overwinter with its entire body frozen in ice. Jiang et al. 2023 sequenced the chromosome-level genome of the Amur sleeper and performed comparative genomic, transcriptomic, and metabolomic analyses to investigate its strategies for surviving freezing. Evolutionary analysis suggested that the Amur sleeper diverged from its closest non-cold-hardy relative about 15 million years ago and has experienced a high rate of protein evolution. Transcriptomic and metabolomic data identified a coordinated and tissue-specific regulation of genes and metabolites involved in hypometabolism, cellular stress response, and cryoprotectant accumulation involved in freezing and thawing. Several genes showing evidence of accelerated protein sequence evolution or family size expansion were found as adaptive responses to freezing induced stresses. Specifically, genetic changes associated with cytoskeleton stability, cryoprotectant synthesis, transmembrane transport and neuroprotective adaptations were identified as potentially key innovations that aid in freezing survival. These observations unveil molecular adaptations supporting freeze tolerance in ectothermic vertebrates (Jiang et al. 2023).